Organism: Mus musculus

Ligands in cell-cell communication lists:
Gdf1 (Embryonic growth/differentiation factor 1): listed by CellChatDB v2; NODAL signalling; secreted signaling; KEGG: mmu04350; PMID 17287255
Gdf3 (Growth/differentiation factor 3): listed by CellChatDB v2; NODAL signalling; secreted signaling; KEGG: mmu04350; PMID 17287255
Nodal (Nodal): listed by CellChatDB v2; NODAL signalling; secreted signaling; KEGG: mmu04350; PMID 17287255

Receptor: Acvr1c+Acvr2b+Cfc1